Curated chemical-gene interactions, Comparative Toxicogenomics Database (part 12 of 14)
Organism: Homo sapiens

- [Estradiol co-treated with the compound] results in decreased expression of PROCR mRNA (PMID 19619570)
- [Estradiol co-treated with the compound] results in decreased expression of PROS1 mRNA (PMID 19619570)
- [Estradiol co-treated with the compound] results in increased expression of PRPS1 mRNA (PMID 19619570)
- [the compound co-treated with 2-methyl-2H-pyrazole-3-carboxylic acid (2-methyl-4-o-tolylazophenyl)amide] results in decreased expression of PRRG2 mRNA (PMID 29704546)
- [Estradiol co-treated with the compound] results in decreased expression of PRSS23 mRNA (PMID 19619570)
- [Estradiol co-treated with the compound] results in increased expression of PSCA mRNA (PMID 19619570)
- the compound promotes the reaction [Triiodothyronine results in increased expression of PSCA mRNA] (PMID 14761676)
- the compound promotes the reaction [Triiodothyronine results in increased expression of PSCA protein] (PMID 14761676)
- the compound promotes the reaction [Triiodothyronine results in increased expression of PSG7 mRNA] (PMID 14761676)
- [Estradiol co-treated with the compound] results in decreased expression of PSMB8 mRNA (PMID 19619570)
- [Estradiol co-treated with the compound] results in decreased expression of PSMB9 mRNA (PMID 19619570)
- [Estradiol co-treated with the compound] results in increased expression of PTGER4 mRNA (PMID 19619570)
- [Estradiol co-treated with the compound] results in increased expression of PTGES mRNA (PMID 19619570)
- [the compound co-treated with 2-methyl-2H-pyrazole-3-carboxylic acid (2-methyl-4-o-tolylazophenyl)amide] results in decreased expression of PTGES3P3 mRNA (PMID 29704546)
- 1-(5-Isoquinolinesulfonyl)-2-Methylpiperazine inhibits the reaction [the compound results in increased expression of PTGS2 mRNA] (PMID 18938131)
- 2-aminoethoxydiphenyl borate inhibits the reaction [the compound results in increased expression of PTGS2 mRNA] (PMID 18388244)
- 2-methyl-2H-pyrazole-3-carboxylic acid (2-methyl-4-o-tolylazophenyl)amide inhibits the reaction [the compound results in increased expression of PTGS2 mRNA] (PMID 23625689)
- 3,3'-diindolylmethane inhibits the reaction [the compound results in increased expression of PTGS2 mRNA] (PMID 19056653)
- 3,3'-diindolylmethane inhibits the reaction [the compound results in increased expression of PTGS2 protein] (PMID 19056653)
- 3'-methoxy-4'-nitroflavone inhibits the reaction [the compound results in increased expression of PTGS2 mRNA] (PMID 18388244, 19147701, 19372248)
- AG 1879 inhibits the reaction [the compound results in increased expression of PTGS2 mRNA] (PMID 18388244, 19147701)
- alpha-naphthoflavone inhibits the reaction [the compound results in increased expression of PTGS2 mRNA] (PMID 22262711)
- arachidonyltrifluoromethane inhibits the reaction [the compound results in increased expression of PTGS2 mRNA] (PMID 18938131, 19162293)
- aurapten inhibits the reaction [the compound results in increased expression of PTGS2 mRNA] (PMID 20865247)
- EGTA acetoxymethyl ester inhibits the reaction [the compound results in increased expression of PTGS2 mRNA] (PMID 18388244, 19147701)
- Linoleic Acid inhibits the reaction [the compound results in increased expression of PTGS2 mRNA] (PMID 18001219)
- methyl arachidonylfluorophosphonate inhibits the reaction [the compound results in increased expression of PTGS2 mRNA] (PMID 18388244, 18938131, 19147701)
- N-(2-(4-bromocinnamylamino)ethyl)-5-isoquinolinesulfonamide inhibits the reaction [the compound results in increased expression of PTGS2 mRNA] (PMID 18938131, 19147701)
- [Nifedipine co-treated with 2-aminoethoxydiphenyl borate] inhibits the reaction [the compound results in increased expression of PTGS2 mRNA] (PMID 18938131)
- Nifedipine inhibits the reaction [the compound results in increased expression of PTGS2 mRNA] (PMID 18388244)
- Piroxicam inhibits the reaction [the compound results in increased expression of PTGS2 mRNA] (PMID 19147701)
- [the compound co-treated with 4-((1-butyl-3-phenylureido)methyl)-N-hydroxybenzamide] results in decreased expression of PTGS2 mRNA (PMID 39580082)
- [the compound co-treated with Cycloheximide] affects the expression of PTGS2 mRNA (PMID 39580082)
- [the compound co-treated with Vorinostat] results in decreased expression of PTGS2 mRNA (PMID 39580082)
- zerumbone inhibits the reaction [the compound results in increased expression of PTGS2 mRNA] (PMID 20865247)
- [the compound co-treated with Cycloheximide] results in increased expression of PTN mRNA (PMID 19684285)
- [the compound co-treated with Cycloheximide] results in increased expression of PTP4A3 mRNA (PMID 19684285)
- [Estradiol co-treated with the compound] results in increased expression of PTPN13 mRNA (PMID 19619570)
- 2-methyl-2H-pyrazole-3-carboxylic acid (2-methyl-4-o-tolylazophenyl)amide inhibits the reaction [the compound results in increased expression of PTPN6 mRNA] (PMID 27546522)
- [Endosulfan co-treated with the compound] results in increased expression of PTPRE mRNA (PMID 26159488)
- [Estradiol co-treated with the compound] results in decreased expression of PTPRE mRNA (PMID 19619570)
- [[Defoliants, Chemical results in increased abundance of Agent Orange] which results in increased abundance of the compound] which results in increased methylation of PTPRN2 gene (PMID 33849548)
- [the compound co-treated with 2-methyl-2H-pyrazole-3-carboxylic acid (2-methyl-4-o-tolylazophenyl)amide] results in decreased expression of PXMP4 mRNA (PMID 29704546)
- [Estradiol co-treated with the compound] results in decreased expression of QKI mRNA (PMID 19619570)
- [Estradiol co-treated with the compound] results in increased expression of RAB26 mRNA (PMID 19619570)
- [Estradiol co-treated with the compound] results in decreased expression of RAB31 mRNA (PMID 19619570)
- [the compound co-treated with 2-methyl-2H-pyrazole-3-carboxylic acid (2-methyl-4-o-tolylazophenyl)amide] results in increased expression of RAB38 mRNA (PMID 29704546)
- [Endosulfan co-treated with the compound] results in increased expression of RAD51 mRNA (PMID 26159488)
- [Estradiol co-treated with the compound] results in increased expression of RAI14 mRNA (PMID 19619570)
- [Endosulfan co-treated with the compound] results in decreased expression of RANBP3L mRNA (PMID 26159488)
- [the compound co-treated with Cycloheximide] results in increased expression of RAPGEF1 mRNA (PMID 19684285)
- [Estradiol co-treated with the compound] results in decreased expression of RARA mRNA (PMID 19619570)
- [the compound co-treated with Cycloheximide] results in increased expression of RARRES2 mRNA (PMID 19684285)
- Endosulfan inhibits the reaction [the compound results in decreased expression of RASGEF1B mRNA] (PMID 26159488)
- [Estradiol co-treated with the compound] results in decreased expression of RASGRP1 mRNA (PMID 19619570)
- alpha-naphthoflavone inhibits the reaction [the compound results in decreased phosphorylation of RB1 protein] (PMID 15157999)
- Methoxsalen inhibits the reaction [the compound results in decreased phosphorylation of RB1 protein] (PMID 15157999)
- the compound inhibits the reaction [Estradiol results in increased phosphorylation of RB1 protein] (PMID 9705214)
- [Estradiol co-treated with the compound] results in decreased expression of RBBP8 mRNA (PMID 19619570)
- Cycloheximide inhibits the reaction [the compound results in increased expression of RBL1 mRNA] (PMID 11007951)
- [Estradiol co-treated with the compound] results in increased expression of RBL2 mRNA (PMID 19619570)
- [the compound co-treated with 2-methyl-2H-pyrazole-3-carboxylic acid (2-methyl-4-o-tolylazophenyl)amide] results in increased expression of RBM20 mRNA (PMID 29704546)
- [the compound co-treated with 2-methyl-2H-pyrazole-3-carboxylic acid (2-methyl-4-o-tolylazophenyl)amide] results in decreased expression of RBM39 mRNA (PMID 29704546)
- [the compound co-treated with 2-methyl-2H-pyrazole-3-carboxylic acid (2-methyl-4-o-tolylazophenyl)amide] results in decreased expression of RBMY2FP mRNA (PMID 29704546)
- [the compound co-treated with 2-methyl-2H-pyrazole-3-carboxylic acid (2-methyl-4-o-tolylazophenyl)amide] results in increased expression of RDX mRNA (PMID 29704546)
- [Estradiol co-treated with the compound] results in increased expression of REEP1 mRNA (PMID 19619570)
- [Estradiol co-treated with the compound] results in increased expression of RFTN1 mRNA (PMID 19619570)
- [Estradiol co-treated with the compound] results in decreased expression of RHOBTB1 mRNA (PMID 19619570)
- the compound inhibits the reaction [Estradiol results in increased expression of RIBC1 mRNA] (PMID 11179685)
- [Endosulfan co-treated with the compound] results in increased expression of RIBC2 mRNA (PMID 26159488)
- [Estradiol co-treated with the compound] results in increased expression of RIGI mRNA (PMID 19619570)
- the compound inhibits the reaction [Estradiol results in increased expression of RLN1 mRNA] (PMID 19416221)
- the compound inhibits the reaction [Estradiol results in increased expression of RLN2 mRNA] (PMID 19416221)
- [the compound co-treated with 2-methyl-2H-pyrazole-3-carboxylic acid (2-methyl-4-o-tolylazophenyl)amide] results in increased expression of RMND1 mRNA (PMID 29704546)
- the compound inhibits the reaction [Estradiol results in increased expression of RNA28SN4 mRNA] (PMID 11179685)
- [Estradiol co-treated with the compound] results in increased expression of RNASE4 mRNA (PMID 19619570)
- [the compound co-treated with 2-methyl-2H-pyrazole-3-carboxylic acid (2-methyl-4-o-tolylazophenyl)amide] results in increased expression of RNASE4 mRNA (PMID 29704546)
- [Estradiol co-treated with the compound] results in increased expression of RND1 mRNA (PMID 19619570)
- [the compound co-treated with 2-methyl-2H-pyrazole-3-carboxylic acid (2-methyl-4-o-tolylazophenyl)amide] results in increased expression of RNF215 mRNA (PMID 29704546)
- [the compound co-treated with 2-methyl-2H-pyrazole-3-carboxylic acid (2-methyl-4-o-tolylazophenyl)amide] results in increased expression of RNF217 mRNA (PMID 29704546)
- [Estradiol co-treated with the compound] results in increased expression of RNF32 mRNA (PMID 19619570)
- [Endosulfan co-treated with the compound] results in decreased expression of RORC mRNA (PMID 26159488)
- [Estradiol co-treated with the compound] results in increased expression of RPH3AL mRNA (PMID 19619570)
- the compound inhibits the reaction [Estradiol results in increased expression of RPL10 mRNA] (PMID 11179685)
- the compound inhibits the reaction [Estradiol results in increased expression of RPL13A mRNA] (PMID 11179685)
- the compound inhibits the reaction [Estradiol results in increased expression of RPL31 mRNA] (PMID 11179685)
- the compound promotes the reaction [Estradiol results in decreased expression of RPL41 mRNA] (PMID 11179685)
- the compound inhibits the reaction [Estradiol results in increased expression of RPL7 mRNA] (PMID 11179685)
- the compound promotes the reaction [Estradiol results in decreased expression of RPLP0 mRNA] (PMID 11179685)
- [the compound co-treated with 2-methyl-2H-pyrazole-3-carboxylic acid (2-methyl-4-o-tolylazophenyl)amide] results in decreased expression of RPPH1 mRNA (PMID 29704546)
- [Estradiol co-treated with the compound] results in increased expression of RPRM mRNA (PMID 19619570)
- the compound promotes the reaction [Estradiol results in decreased expression of RPS15A mRNA] (PMID 11179685)
- the compound promotes the reaction [Estradiol results in decreased expression of RPS17 mRNA] (PMID 11179685)
- [the compound co-treated with Cycloheximide] results in increased expression of RPS27L mRNA (PMID 19684285)
- the compound inhibits the reaction [Estradiol results in increased expression of RPS3 mRNA] (PMID 11179685)
- the compound inhibits the reaction [Estradiol results in increased expression of RPS4X mRNA] (PMID 11179685)
- the compound promotes the reaction [Estradiol results in increased expression of RPS6 mRNA] (PMID 11179685)
- [Estradiol co-treated with the compound] results in decreased expression of RPS6KA3 mRNA (PMID 19619570)
- [the compound co-treated with 2-methyl-2H-pyrazole-3-carboxylic acid (2-methyl-4-o-tolylazophenyl)amide] results in increased expression of RPS6KA3 mRNA (PMID 29704546)
- [the compound co-treated with 2-methyl-2H-pyrazole-3-carboxylic acid (2-methyl-4-o-tolylazophenyl)amide] results in increased expression of RPS6KC1 mRNA (PMID 29704546)
- [the compound co-treated with 2-methyl-2H-pyrazole-3-carboxylic acid (2-methyl-4-o-tolylazophenyl)amide] results in decreased expression of RTKN mRNA (PMID 29704546)
- 2-methyl-2H-pyrazole-3-carboxylic acid (2-methyl-4-o-tolylazophenyl)amide inhibits the reaction [the compound results in increased expression of RUNX2 mRNA] (PMID 23625689)
- Cycloheximide inhibits the reaction [the compound results in decreased expression of S100A12 mRNA] (PMID 11007951)
- [Estradiol co-treated with the compound] results in decreased expression of S100A2 mRNA (PMID 19619570)
- Cycloheximide inhibits the reaction [the compound results in decreased expression of S100A4 mRNA] (PMID 11007951)
- [Estradiol co-treated with the compound] results in increased expression of S100A4 mRNA (PMID 19619570)
- [Estradiol co-treated with the compound] results in decreased expression of S100A6 mRNA (PMID 19619570)
- Cycloheximide inhibits the reaction [the compound results in decreased expression of S100A7 mRNA] (PMID 11007951)
- [Estradiol co-treated with the compound] results in decreased expression of S100A7 mRNA (PMID 19619570)
- Endosulfan inhibits the reaction [the compound results in increased expression of S100A8 mRNA] (PMID 26159488)
- [Estradiol co-treated with the compound] results in increased expression of S100A8 mRNA (PMID 19619570)
- [Estradiol co-treated with the compound] results in decreased expression of S100A9 mRNA (PMID 19619570)
- [Estradiol co-treated with the compound] results in increased expression of S100P mRNA (PMID 19619570)
- N-(2-(3H-indol-3-yl)ethyl)-9-isopropyl-2-(5-methyl-3-pyridyl)purin-6-amine inhibits the reaction [the compound results in increased expression of SALL4 mRNA] (PMID 30203000)
- [Estradiol co-treated with the compound] results in increased expression of SAMD9 mRNA (PMID 19619570)
- [Estradiol co-treated with the compound] results in decreased expression of SASH1 mRNA (PMID 19619570)
- [the compound co-treated with 2-methyl-2H-pyrazole-3-carboxylic acid (2-methyl-4-o-tolylazophenyl)amide] results in increased expression of SCARA3 mRNA (PMID 29704546)
- [Endosulfan co-treated with the compound] results in decreased expression of SCGN mRNA (PMID 26159488)
- Endosulfan inhibits the reaction [the compound results in increased expression of SCN1A mRNA] (PMID 26159488)
- [Estradiol co-treated with the compound] results in increased expression of SCNN1A mRNA (PMID 19619570)
- [the compound co-treated with 2-methyl-2H-pyrazole-3-carboxylic acid (2-methyl-4-o-tolylazophenyl)amide] results in decreased expression of SDC1 mRNA (PMID 29704546)
- [Estradiol co-treated with the compound] results in decreased expression of SDC2 mRNA (PMID 19619570)
- Endosulfan inhibits the reaction [the compound results in decreased expression of SDS mRNA] (PMID 26159488)
- the compound inhibits the reaction [Endosulfan results in increased expression of SDS mRNA] (PMID 26159488)
- [the compound co-treated with Cycloheximide] affects the expression of SEC11C mRNA (PMID 19684285)
- [Endosulfan co-treated with the compound] results in increased expression of SEC14L4 mRNA (PMID 26159488)
- [Endosulfan co-treated with the compound] results in decreased expression of SELENBP1 mRNA (PMID 26159488)
- [Estradiol co-treated with the compound] results in decreased expression of SELENOP mRNA (PMID 19619570)
- [Estradiol co-treated with the compound] results in increased expression of SELL mRNA (PMID 19619570)
- [Estradiol co-treated with the compound] results in decreased expression of SEMA3B mRNA (PMID 19619570)
- [Estradiol co-treated with the compound] results in decreased expression of SERPINA1 mRNA (PMID 19619570)
- [Estradiol co-treated with the compound] results in decreased expression of SERPINA3 mRNA (PMID 19619570)
- [Estradiol co-treated with the compound] results in decreased expression of SERPINA5 mRNA (PMID 19619570)
- 2-aminoethoxydiphenyl borate inhibits the reaction [the compound results in increased expression of SERPINB2 mRNA] (PMID 18388244)
- 2-methyl-2H-pyrazole-3-carboxylic acid (2-methyl-4-o-tolylazophenyl)amide inhibits the reaction [the compound results in increased expression of SERPINB2 mRNA] (PMID 23625689)
- 3'-methoxy-4'-nitroflavone inhibits the reaction [the compound results in increased expression of SERPINB2 mRNA] (PMID 18388244)
- AG 1879 inhibits the reaction [the compound results in increased expression of SERPINB2 mRNA] (PMID 18388244)
- alpha-naphthoflavone inhibits the reaction [the compound results in increased expression of SERPINB2 mRNA] (PMID 15075337, 22262711)
- alpha-naphthoflavone inhibits the reaction [Tretinoin promotes the reaction [the compound results in increased expression of SERPINB2 mRNA]] (PMID 15075337)
- EGTA acetoxymethyl ester inhibits the reaction [the compound results in increased expression of SERPINB2 mRNA] (PMID 18388244)
- [Endosulfan co-treated with the compound] results in increased expression of SERPINB2 mRNA (PMID 26159488)
- methyl arachidonylfluorophosphonate inhibits the reaction [the compound results in increased expression of SERPINB2 mRNA] (PMID 18388244)
- Nifedipine inhibits the reaction [the compound results in increased expression of SERPINB2 mRNA] (PMID 18388244)
- the compound results in increased expression of and results in increased stability of SERPINB2 mRNA (PMID 10198199)
- Tretinoin promotes the reaction [the compound results in increased expression of SERPINB2 mRNA] (PMID 15075337)
- [Estradiol co-treated with the compound] results in decreased expression of SERPINB5 mRNA (PMID 19619570)
- Cycloheximide inhibits the reaction [the compound results in increased expression of SERPINE1 mRNA] (PMID 11007951)
- [Estradiol co-treated with the compound] results in decreased expression of SERPINE1 mRNA (PMID 19619570)
- [Estradiol co-treated with the compound] results in decreased expression of SERPINE2 mRNA (PMID 19619570)
- [the compound co-treated with Cycloheximide] results in increased expression of SERPINE2 mRNA (PMID 19684285)
- [the compound co-treated with Cycloheximide] results in increased expression of SERTAD2 mRNA (PMID 19684285)
- [the compound co-treated with 2-methyl-2H-pyrazole-3-carboxylic acid (2-methyl-4-o-tolylazophenyl)amide] results in decreased expression of SFMBT2 mRNA (PMID 29704546)
- the compound inhibits the reaction [Endosulfan results in increased expression of SFRP4 mRNA] (PMID 26159488)
- [Estradiol co-treated with the compound] results in increased expression of SGCG mRNA (PMID 19619570)
- [Estradiol co-treated with the compound] results in decreased expression of SGK1 mRNA (PMID 19619570)
- [Estradiol co-treated with the compound] results in decreased expression of SIAH2 mRNA (PMID 19619570)
- [the compound co-treated with 2-methyl-2H-pyrazole-3-carboxylic acid (2-methyl-4-o-tolylazophenyl)amide] results in decreased expression of SIPA1L2 mRNA (PMID 29704546)
- Cycloheximide inhibits the reaction [the compound results in decreased expression of SIRPA mRNA] (PMID 11007951)
- [Endosulfan co-treated with the compound] results in decreased expression of SLC10A5 mRNA (PMID 26159488)
- [Estradiol co-treated with the compound] results in increased expression of SLC12A2 mRNA (PMID 19619570)
- [Estradiol co-treated with the compound] results in decreased expression of SLC16A1 mRNA (PMID 19619570)
- [the compound co-treated with Cycloheximide] results in increased expression of SLC16A1 mRNA (PMID 19684285)
- Endosulfan inhibits the reaction [the compound results in decreased expression of SLC16A12 mRNA] (PMID 26159488)
- [Estradiol co-treated with the compound] results in increased expression of SLC16A4 mRNA (PMID 19619570)
- [Estradiol co-treated with the compound] results in increased expression of SLC16A7 mRNA (PMID 19619570)
- [Endosulfan co-treated with the compound] results in decreased expression of SLC17A4 mRNA (PMID 26159488)
- [Estradiol co-treated with the compound] results in decreased expression of SLC1A1 mRNA (PMID 19619570)
- [the compound co-treated with 2-methyl-2H-pyrazole-3-carboxylic acid (2-methyl-4-o-tolylazophenyl)amide] results in increased expression of SLC1A4 mRNA (PMID 29704546)
- [Endosulfan co-treated with the compound] results in decreased expression of SLC22A10 mRNA (PMID 26159488)
- Endosulfan inhibits the reaction [the compound results in decreased expression of SLC22A3 mRNA] (PMID 26159488)
- 2-methyl-2H-pyrazole-3-carboxylic acid (2-methyl-4-o-tolylazophenyl)amide inhibits the reaction [the compound results in increased expression of SLC22A4 mRNA] (PMID 23625689)
- [Estradiol co-treated with the compound] results in increased expression of SLC22A4 mRNA (PMID 19619570)
- [the compound co-treated with Cycloheximide] results in increased expression of SLC22A4 mRNA (PMID 19684285)
- [Endosulfan co-treated with the compound] results in decreased expression of SLC22A7 mRNA (PMID 26159488)
- [Estradiol co-treated with the compound] results in decreased expression of SLC24A3 mRNA (PMID 19619570)
- [Estradiol co-treated with the compound] results in decreased expression of SLC26A2 mRNA (PMID 19619570)
- [Estradiol co-treated with the compound] results in increased expression of SLC27A6 mRNA (PMID 19619570)
- 2-methyl-2H-pyrazole-3-carboxylic acid (2-methyl-4-o-tolylazophenyl)amide inhibits the reaction [the compound results in decreased expression of SLC2A1 mRNA] (PMID 23152189)
- alpha-naphthoflavone inhibits the reaction [the compound results in decreased expression of SLC2A1 mRNA] (PMID 23152189)
- [the compound co-treated with Cycloheximide] results in increased expression of SLC2A1 mRNA (PMID 19684285)
- [Endosulfan co-treated with the compound] results in decreased expression of SLC2A2 mRNA (PMID 26159488)
- Endosulfan promotes the reaction [the compound results in decreased expression of SLC2A2 mRNA] (PMID 31520823)
- the compound inhibits the reaction [SRC protein results in increased expression of SLC2A2 mRNA] (PMID 31520823)
- the compound promotes the reaction [Endosulfan results in decreased expression of SLC2A2 mRNA] (PMID 31520823)
- [the compound co-treated with 2-methyl-2H-pyrazole-3-carboxylic acid (2-methyl-4-o-tolylazophenyl)amide] results in decreased expression of SLC35E4 mRNA (PMID 29704546)
- [Endosulfan co-treated with the compound] results in decreased expression of SLC38A3 mRNA (PMID 26159488)
- [Endosulfan co-treated with the compound] results in decreased expression of SLC38A4 mRNA (PMID 26159488)
- 2-methyl-2H-pyrazole-3-carboxylic acid (2-methyl-4-o-tolylazophenyl)amide inhibits the reaction [the compound results in increased expression of SLC3A2 mRNA] (PMID 23625689)
- [the compound co-treated with 2-methyl-2H-pyrazole-3-carboxylic acid (2-methyl-4-o-tolylazophenyl)amide] results in decreased expression of SLC43A2 mRNA (PMID 29704546)
- [Endosulfan co-treated with the compound] results in decreased expression of SLC5A9 mRNA (PMID 26159488)
- [Estradiol co-treated with the compound] results in increased expression of SLC6A6 mRNA (PMID 19619570)
- [Endosulfan co-treated with the compound] results in increased expression of SLC7A11 mRNA (PMID 26159488)
- [the compound co-treated with Cycloheximide] results in increased expression of SLC7A5 mRNA (PMID 19684285)
- [[Defoliants, Chemical results in increased abundance of Agent Orange] which results in increased abundance of the compound] which results in decreased methylation of SLC9A3 gene (PMID 33849548)
- [Endosulfan co-treated with the compound] results in increased expression of SLC9A9 mRNA (PMID 26159488)
- [Endosulfan co-treated with the compound] results in decreased expression of SLCO1B1 mRNA (PMID 26159488)
- [the compound co-treated with 2-methyl-2H-pyrazole-3-carboxylic acid (2-methyl-4-o-tolylazophenyl)amide] results in increased expression of SLCO1B3 mRNA (PMID 29704546)
- [Endosulfan co-treated with the compound] results in decreased expression of SLCO1B7 mRNA (PMID 26159488)
- [Estradiol co-treated with the compound] results in decreased expression of SLPI mRNA (PMID 19619570)
- [[Defoliants, Chemical results in increased abundance of Agent Orange] which results in increased abundance of the compound] which results in decreased methylation of SMO gene (PMID 33849548)
- pifithrin inhibits the reaction [the compound results in increased expression of SNAI1 mRNA] (PMID 20064835)
- [the compound co-treated with 2-methyl-2H-pyrazole-3-carboxylic acid (2-methyl-4-o-tolylazophenyl)amide] results in increased expression of SNORD15B mRNA (PMID 29704546)
- [the compound co-treated with 2-methyl-2H-pyrazole-3-carboxylic acid (2-methyl-4-o-tolylazophenyl)amide] results in increased expression of SNORD3D mRNA (PMID 29704546)
- [the compound co-treated with Cycloheximide] results in increased expression of SNW1 mRNA (PMID 19684285)
- [the compound co-treated with Oxygen deficiency] results in increased expression of SOCS3 mRNA (PMID 19578757)
- Cycloheximide inhibits the reaction [the compound results in increased expression of SOS1 mRNA] (PMID 11007951)
- [the compound co-treated with 2-methyl-2H-pyrazole-3-carboxylic acid (2-methyl-4-o-tolylazophenyl)amide] results in decreased expression of SOX18 mRNA (PMID 29704546)
- N-(2-(3H-indol-3-yl)ethyl)-9-isopropyl-2-(5-methyl-3-pyridyl)purin-6-amine inhibits the reaction [the compound results in increased expression of SOX2 mRNA] (PMID 30203000)
- [Estradiol co-treated with the compound] results in decreased expression of SOX3 mRNA (PMID 19619570)
- 2-methyl-2H-pyrazole-3-carboxylic acid (2-methyl-4-o-tolylazophenyl)amide inhibits the reaction [the compound results in decreased expression of SOX9 mRNA] (PMID 29704546)
- [Estradiol co-treated with the compound] results in increased expression of SOX9 mRNA (PMID 19619570)
- [Estradiol co-treated with the compound] results in increased expression of SP100 mRNA (PMID 19619570)
- [Estradiol co-treated with the compound] results in increased expression of SP110 mRNA (PMID 19619570)
- [Estradiol co-treated with the compound] results in increased expression of SPAG4 mRNA (PMID 19619570)
- [Estradiol co-treated with the compound] results in decreased expression of SPOCK1 mRNA (PMID 19619570)
- N-(2-(3H-indol-3-yl)ethyl)-9-isopropyl-2-(5-methyl-3-pyridyl)purin-6-amine inhibits the reaction [the compound results in decreased expression of SPP1 mRNA] (PMID 30203000)
- [Estradiol co-treated with the compound] results in decreased expression of SPRR1A mRNA (PMID 19619570)
- [Estradiol co-treated with the compound] results in decreased expression of SPRR1B mRNA (PMID 19619570)
- SPTLC1 protein mutant form results in decreased susceptibility to the compound (PMID 16968971)
- 3'-methoxy-4'-nitroflavone inhibits the reaction [the compound results in increased phosphorylation of SRC protein] (PMID 21145940)
- AG 1879 inhibits the reaction [the compound results in increased phosphorylation of SRC protein] (PMID 21145940)
- geldanamycin inhibits the reaction [the compound affects the localization of SRC protein] (PMID 17223712)
- [the compound co-treated with 2-methyl-2H-pyrazole-3-carboxylic acid (2-methyl-4-o-tolylazophenyl)amide] results in decreased expression of SRP54 mRNA (PMID 29704546)
- [Endosulfan co-treated with the compound] results in increased expression of SRXN1 mRNA (PMID 26159488)
- [the compound co-treated with Cycloheximide] results in increased expression of SSBP1 mRNA (PMID 19684285)
- [Endosulfan co-treated with the compound] results in increased expression of SSH1 mRNA (PMID 26159488)
- [Endosulfan co-treated with the compound] results in decreased expression of SSMEM1 mRNA (PMID 26159488)
- [Estradiol co-treated with the compound] results in increased expression of ST3GAL1 mRNA (PMID 19619570)
- [the compound co-treated with Cycloheximide] results in increased expression of ST8SIA1 mRNA (PMID 19684285)
- [Estradiol co-treated with the compound] results in increased expression of ST8SIA4 mRNA (PMID 19619570)
- [Estradiol co-treated with the compound] results in increased expression of STARD13 mRNA (PMID 19619570)
- [Estradiol co-treated with the compound] results in increased expression of STAT1 mRNA (PMID 19619570)
- [Endosulfan co-treated with the compound] results in increased expression of STC2 mRNA (PMID 26159488)
- [the compound co-treated with 2-methyl-2H-pyrazole-3-carboxylic acid (2-methyl-4-o-tolylazophenyl)amide] results in increased expression of STC2 mRNA (PMID 29704546)
- pifithrin inhibits the reaction [the compound results in increased expression of STK17A mRNA] (PMID 20064835)
- Cycloheximide inhibits the reaction [the compound results in decreased expression of STK3 mRNA] (PMID 11007951)
- [Estradiol co-treated with the compound] results in decreased expression of STUM mRNA (PMID 19619570)
- Cycloheximide inhibits the reaction [the compound results in decreased expression of STX2 mRNA] (PMID 11007951)
- [Estradiol co-treated with the compound] results in decreased expression of SULF1 mRNA (PMID 19619570)
- [the compound co-treated with Oxygen deficiency] results in decreased expression of SULT1A1 mRNA (PMID 33811995)
- [Endosulfan co-treated with the compound] results in decreased expression of SULT1E1 mRNA (PMID 26159488)

Compound: Tetrachlorodibenzodioxin (MeSH D013749)
